PRKAB1: innate immunity interactions
Curated in InnateDB. Organism: Homo sapiens.

- PRKAB1 interacts with GRB2 (physical association). anti bait coimmunoprecipitation, hepatocyte, hepatoma cell line, PMID 17849173; affinity chromatography technology, PMID 18624398